5alpha-campestan-3-one:NADP+ delta4-oxidoreductase
KEGG reaction R07429

[Equation]
Campest-4-en-3-one + NADPH + H+ <=> 5alpha-Campestan-3-one + NADP+

[Compounds]
  NADPH (C00005, C21H30N7O17P3)
  NADP+ (C00006, C21H29N7O17P3)
  H+ (C00080, H)
  Campest-4-en-3-one (C15785, C28H46O)
  5alpha-Campestan-3-one (C15786, C28H48O)

[Substrate-product pairs]
  NADPH / NADP+ (RC00001)
  Campest-4-en-3-one / 5alpha-Campestan-3-one (RC00145)

[Pathways]
  Brassinosteroid biosynthesis (map00905)
  Metabolic pathways (map01100)
  Biosynthesis of secondary metabolites (map01110)

[Enzymes]
  1.3.1.31 2-enoate reductase (EC 1.3.1.22)

[Orthologs]
  steroid 5-alpha-reductase (DET2, K09591): Arabidopsis DET2

[Cross-references]
  RHEA: 54419
